Alpha-ribazole biosynthesis in Rhizobium rhizogenes (strain K84 / ATCC BAA-868) (Agrobacterium radiobacter)

Class: Nucleoside biosynthesis

Sub-pathway: alpha-ribazole from 5,6-dimethylbenzimidazole
Step 1 of 2: Nicotinate-nucleotide--dimethylbenzimidazole phosphoribosyltransferase, gene cobT (Arad_2733), UniProt B9JG15, EC 2.4.2.21
  5,6-dimethylbenzimidazole + nicotinate beta-D-ribonucleotide = alpha-ribazole 5'-phosphate + nicotinate + H(+) [RHEA:11196]
  Function: Catalyzes the synthesis of alpha-ribazole-5'-phosphate from nicotinate mononucleotide (NAMN) and 5,6-dimethylbenzimidazole (DMB).
  Evidence for the pathway: by sequence model
